Automatic matches of the figure's words to Homo sapiens gene names (unchecked): SMAD2, SMAD3, SMAD4, SMAD7, CEBPB

Caption: Schema of Rnf111 regulating the development of hematopoietic stem and progenitor cells by maintaining Smad2/3 phosphorylation and activating the Gcsfr/NO signaling pathway.Left. At a physiological concentration of transforming growth factor-beta (TGF-β), ARK/Rnf111 maintains Smad2/3 phosphorylation by promoting the degradation of Smad7 and further facilitates activation of the Gcsfr/NO signaling pathway to ensure the proliferative response of HSPC to TGF-β. Right. Deletion of ARK/Rnf111 in hematopoietic stem and progenitor cells (HSPC) leads to a weakening of TGF-β signaling output, which is manifested by a decrease in the Gcsfr/NO signal, resulting in an attenuated proliferative response of HSPC to TGF-β
Paper: Rnf111 has a pivotal role in regulating development of definitive hematopoietic stem and progenitor cells through the Smad2/3-Gcsfr/NO axis in zebrafish. Xiaohui Liu, et al. Haematologica. 2025 Feb 01;110(2). PMC11788642, F8
Pathway figure: Schema of Rnf111 regulating the development of hematopoietic stem and progenitor cells by maintaining Smad2/3 phosphorylation and activating the Gcsfr/NO signaling pathway
